Text mining of the figure suggests these Homo sapiens genes: NOTCH4, ADCY6, HRAS, ADCY4, ADCY7, NRAS, ADCY3, ADCY2, ADCY10, ADCY9, NOTCH2, NOTCH1, NOTCH3, ADCY5, KRAS, ADCY8, ADCY1

Caption: Vulval cell fate specification by the inductive and lateral signals. (A) The inductive signal emanates from the AC. The AC secretes LIN-3 EGF inducing vulval fates in P(5–7).p, which will produce 22 vulval cells. The remaining VPCs have the 3° cell fate, dividing once (dashed circles) and fusing to the hypoderm hyp7. (B) Upon activation of the Ras signalling pathway in P6.p, LIN-12/NOTCH is downregulated in a Ras-dependant manner and its ligands (LAG-2, APX-1, and DSL-1) are expressed, mediating the lateral signal essential for expression of the 2° fate in P5.p and P7.p. In these cells, Notch signalling is activated and negative regulators of Ras are upregulated, reducing Ras signalling.
Paper: Chromatin regulation and sumoylation in the inhibition of Ras-induced vulval development in Caenorhabditis elegans. Gino Poulin, et al. EMBO J. 2005 Jul 20;24(14):2613-2623. PMC1176455, Figure 1
Pathway figure: Vulval cell fate specification by the inductive and lateral signals
